Text mining of the figure suggests these Homo sapiens genes: CYP11A1

Caption: Vertebrate estradiol synthesis from cholesterol is a multistep pathway involving side-chain cleavage of cholesterol to pregnenolone by the CYP11A enzyme (red), a complex suite of reactions from pregnenolone to testosterone (dotted arrow), and aromatization by the CYP19A enzyme (blue). CYP19A is already present in chordates (blue dot on tree), whereas CYP11A is vertebrate-specific (red dot on tree). Aromatization has been described in cnidarians, mollusks, and cephalochordates (blue ovals). In cephalochordates, CYP19A may catalyze the aromatization reaction, whereas in mollusks and cnidarians, this definitely has to be a different enzyme, possibly a paralogous CYP (blue dots on mollusk and cnidarian branches of the tree). Because there is no consistent evidence for side-chain cleavage activities in those organisms, the exact endogenous substrate of those aromatizing enzymes remains elusive. It could be a steroid (hence the dotted line from cholesterol) but different from the vertebrate ones (hence the incomplete molecule structures).
Paper: Origin of an ancient hormone/receptor couple revealed by resurrection of an ancestral estrogen. Gabriel V. Markov, et al. Sci Adv. 2017 Mar;3(3):e1601778. PMC5375646, F1
Pathway figure: Origin of an ancient hormone/receptor couple revealed by resurrection of an ancestral estrogen
